Lupinate (cpd01070) in ModelSEED biochemistry

formula C13H18N6O3, charge 0, mass 306.0; SMILES C/C(=C\CNc1ncnc2c1ncn2C[C@H]([NH3+])C(=O)[O-])CO; InChIKey LJJHXRRUVASJDX-WWQRDVDESA-N

Synonyms: (2S)-2-azaniumyl-3-(6-{[(2E)-4-hydroxy-3-methylbut-2-en-1-yl]amino}-9H-purin-9-yl)propanoate; (S)-2-Amino-3-{[(E)-4-hydroxy-3-methylbut-2-enylamino]purin-9- yl}propanoic acid; (S)-2-Amino-3-{[(E)-4-hydroxy-3-methylbut-2-enylamino]purin-9-yl}propanoic acid; 3-[N6-(4-Hydroxyisopentenyl)adeninyl]-L-alanine; L-lupinate; Lupinic acid

KEGG C01513; MetaCyc CPD-669; ChEBI 58927

Formed in:
- Zeatin + O-Acetyl-L-serine <=> Acetate + H+ + Lupinate (rxn02247, EC 2.5.1.50)
- O-Acetyl-L-serine + zeatin <=> Acetate + H+ + Lupinate (rxn49133)
Consumed in:
- Lupinate => Piperideine (rxn04570)